F2RL1: innate immunity interactions
Curated in InnateDB. Organism: Homo sapiens.

GPRASP1 physically associates with F2RL1 (physical association). pull down, PMID 15452121